Pathway figure: Ras-oncogenic Drosophila hindgut but not midgut cells use an inflammation-like program to disseminate to distant sites
Paper: Ras-oncogenic Drosophila hindgut but not midgut cells use an inflammation-like program to disseminate to distant sites. Theodoulakis Christofi, et al. Gut Microbes. 2013 Jan 1;4(1):54-59. PMC3555887
Text mining of the figure suggests these Drosophila melanogaster genes: Mmp1, eb, upd3, imd, mw

Caption: Figure 1. Mechanisms of cancer-like phenotypes upon bacterial infection in the midgut and hindgut.(A) Midgut stem cell compensatory mechanism upon enterocyte loss and its perturbation upon Ras oncogene expression. Enterocyte apoptosis and cytokine Upd3 expression - driven by JNK - lead to a compensatory mechanism that preserves intestinal homeostasis through proliferation of intestinal stem cells (ISCs) and their progeny, the enteroblasts (EB). Ras oncogenic predisposition leads to supernumerary but aberrant ISCs and EBs and a dysplastic tissue. (B) Hindgut model of cell invasion and dissemination. An immune response to intestinal bacteria induces the Imd pathway and activates JNK. Induction of JNK synergize with Ras1V12 oncogene to degrade the basement membrane (laminin layer) by MMP1, facilitating hindgut cell invasion and dissemination in the abdominal cavity.
